Organism: Mus musculus

Receptors in cell-cell communication lists:
- [this ligand] (Signaling lymphocytic activation molecule): listed by ConnectomeDB2025; PMID 25799045, 30058241

Ligand: Slamf1
Protein name: Signaling lymphocytic activation molecule